EC 3.1.13.5: ribonuclease D

Other names: RNase D
Class: Hydrolases (EC 3.-.-.-) > Acting on ester bonds (EC 3.1.-.-) > Exoribonucleases producing 5'-phosphomonoesters (EC 3.1.13.-)
Reaction catalysed:
- Exonucleolytic cleavage that removes extra residues from the 3'-terminus of tRNA to produce 5'-mononucleotides
Comments:
- Alteration of the 3'-terminal base has no effect on the rate of hydrolysis whereas modification of the 3'-terminal sugar has a major effect.
- tRNA terminating with a 3'-phosphate is completely inactive.
- This enzyme can convert a tRNA precursor into a mature tRNA.
Cofactors recorded on its proteins: a divalent metal cation (20)

Swiss-Prot proteins (20 in 20 organisms):
- Acidiphilium cryptum (strain JF-5): rnd (A5G127)
- Bartonella henselae (strain ATCC 49882 / DSM 28221 / CCUG 30454 / Houston 1) (Rochalimaea henselae): rnd (Q6G329)
- Cronobacter turicensis (strain DSM 18703 / CCUG 55852 / LMG 23827 / z3032): rnd (C9XUE4)
- Desulfotalea psychrophila (strain LSv54 / DSM 12343): rnd (Q6AJF4)
- Escherichia coli (strain K12): rnd (P09155)
- Gluconacetobacter diazotrophicus (strain ATCC 49037 / DSM 5601 / CCUG 37298 / CIP 103539 / LMG 7603 / PAl5): rnd (A9H9B7)
- Granulibacter bethesdensis (strain ATCC BAA-1260 / CGDNIH1): rnd (Q0BVP4)
- Haemophilus influenzae (strain ATCC 51907 / DSM 11121 / KW20 / Rd): rnd (P44442)
- Jannaschia sp. (strain CCS1): rnd (Q28RA7)
- Methylocella silvestris (strain DSM 15510 / CIP 108128 / LMG 27833 / NCIMB 13906 / BL2): rnd (B8EN54)
- Musicola paradisiaca (strain Ech703) (Dickeya paradisiaca) (Dickeya dadantii): rnd (C6C608)
- Nitrobacter hamburgensis (strain DSM 10229 / NCIMB 13809 / X14): rnd (Q1QLI8)
- Parvibaculum lavamentivorans (strain DS-1 / DSM 13023 / NCIMB 13966): rnd (A7HYE5)
- Pseudomonas paraeruginosa (strain DSM 24068 / PA7) (Pseudomonas aeruginosa (strain PA7)): rnd (A6V8R6)
- Psychromonas ingrahamii (strain DSM 17664 / CCUG 51855 / 37): rnd (A1SVE6)
- Serratia proteamaculans (strain 568): rnd (A8GFH0)
- Shewanella sp. (strain ANA-3): rnd (A0KXU5)
- Sphingobium indicum (strain DSM 16413 / CCM 7287 / MTCC 6362 / UT26 / NBRC 101211 / UT26S) (Sphingobium japonicum): rnd (D4Z694)
- Xanthomonas oryzae pv. oryzae (strain KACC10331 / KXO85): rnd (Q5GZ75)
- Zymomonas mobilis subsp. mobilis (strain ATCC 31821 / ZM4 / CP4): rnd (Q5NPM2)
